Organism: Homo sapiens

Complexes listed under this subunit:
AMOT/MPP5/INADL/[this subunit]: PALS1, PATJ, [this subunit] [SIGNOR]
HT_DM_Cluster427: LIN7A, CASK, LIN7B, [this subunit] [Compleat; PMID 22036573]
CASK-Mint1-Veli complex: CASK, APBA1, [this subunit] [CORUM, Compleat, ComplexPortal, SIGNOR; PMID 15863617, 10846156, 14755292, 9822620]

Subunit: LIN7C